SESTD1: innate immunity interactions
Curated in InnateDB. Organism: Homo sapiens.

Complex of 17 interactors (physical association). anti tag coimmunoprecipitation, epithelial cell, embryonic kidney cell line, PMID 21903422